Thermodynamics of the reactions of ribose isomerase (EC 5.3.1.20), NIST TECRDB

D-ribose(aq) = D-ribulose(aq)
  Tewari Y.B.; Goldberg R.N.; Biophys. Chem.; 22 197 (1985). Method: calorimetry. Buffer: phosphate.
  - ΔH 10.97 kJ/mol, T 320.15 K, pH ~7.1
  - ΔH 11.38 kJ/mol, T 325.35 K, pH ~7.1
  - ΔH 12.11 kJ/mol, T 331.65 K, pH ~7.1
  - ΔH 12.25 kJ/mol, T 338.15 K, pH ~7.1
D-ribose(aq) = D-ribulose(aq)
  Tewari Y.B.; Goldberg R.N.; Biophys. Chem.; 22 197 (1985). Method: HPLC. Buffer: phosphate (0.039 mol dm-3).
  - K' 0.446, T 320.25 K, pH 7.4, rating A
  - K' 0.484, T 325.25 K, pH 7.4, rating A
  - K' 0.521, T 331.95 K, pH 7.4, rating A
  - K' 0.591, T 343.75 K, pH 7.4, rating A
  - K' 0.391, T 313.15 K, pH 7.4, rating A
  - K' 0.563, T 338.15 K, pH 7.4, rating A
  - K' 0.489, T 328.15 K, pH 7.4, rating A
D-ribose(aq) = D-ribulose(aq)
  Izumori K.; Rees A.W.; Elbein A.D.; J. Biol. Chem.; 250 8085 (1975). Buffer: Tris (0.025 mol dm-3).
  - K' 0.39, T 310.15 K, pH 7.5, rating B